CMP-3-deoxy-D-manno-octulosonate biosynthesis in Protochlamydia amoebophila (strain UWE25)

Class: Nucleotide-sugar biosynthesis

Sub-pathway: CMP-3-deoxy-D-manno-octulosonate from 3-deoxy-D-manno-octulosonate and CTP
Step 1 of 1: 3-deoxy-manno-octulosonate cytidylyltransferase, gene kdsB (pc0825), UniProt Q6MD00, EC 2.7.7.38
  3-deoxy-alpha-D-manno-oct-2-ulosonate + CTP = CMP-3-deoxy-beta-D-manno-octulosonate + diphosphate [RHEA:23448]
  Location: Cytoplasm
  Evidence for the pathway: by sequence model
